RHEA:37871: 2-heptyl-3-hydroxy-4(1H)-quinolone synthase

Enzyme classification: EC 1.14.13.182, 2-heptyl-3-hydroxy-4(1H)-quinolone synthase
Equation: 2-heptyl-4(1H)-quinolone + NADH + O2 + H(+) = 2-heptyl-3-hydroxy-4(1H)-quinolone + NAD(+) + H2O
Left side:
- 2-heptyl-4(1H)-quinolone [2-heptyl-4-quinolone]: CHEBI:62219; formula C16H21NO, charge 0; SMILES CCCCCCCc1cc(=O)c2ccccc2[nH]1
- NADH [NADH(2−)]: CHEBI:57945; formula C21H27N7O14P2, charge -2; SMILES NC(=O)C1=CN([C@@H]2O[C@H](COP(=O)([O-])OP(=O)([O-])OC[C@H]3O[C@@H](n4cnc5c(N)ncnc54)[C@H](O)[C@@H]3O)[C@@H](O)[C@H]2O)C=CC1
- O2 [dioxygen]: CHEBI:15379; formula O2, charge 0; SMILES O=O
- H(+) [hydron]: CHEBI:15378; formula H, charge 1; SMILES [H+]
Right side:
- 2-heptyl-3-hydroxy-4(1H)-quinolone [2-heptyl-3-hydroxy-4-quinolone]: CHEBI:29472; formula C16H21NO2, charge 0; SMILES CCCCCCCc1[nH]c2ccccc2c(=O)c1O
- NAD(+) [NAD(1−)]: CHEBI:57540; formula C21H26N7O14P2, charge -1; SMILES NC(=O)c1ccc[n+]([C@@H]2O[C@H](COP(=O)([O-])OP(=O)([O-])OC[C@H]3O[C@@H](n4cnc5c(N)ncnc54)[C@H](O)[C@@H]3O)[C@@H](O)[C@H]2O)c1
- H2O [water]: CHEBI:15377; formula H2O, charge 0; SMILES O
Reaction SMILES (left to right): CCCCCCCC1=CC(=O)C2=C(C=CC=C2)N1.NC(=O)C1=CN([C@@H]2O[C@H](COP(=O)([O-])OP(=O)([O-])OC[C@H]3O[C@@H](N4C=NC5=C4N=CN=C5N)[C@H](O)[C@@H]3O)[C@@H](O)[C@H]2O)C=CC1.O=O.[H+]>>CCCCCCCC1=C(O)C(=O)C2=C(C=CC=C2)N1.NC(=O)C1=CC=C[N+]([C@@H]2O[C@H](COP(=O)([O-])OP(=O)([O-])OC[C@H]3O[C@@H](N4C=NC5=C4N=CN=C5N)[C@H](O)[C@@H]3O)[C@@H](O)[C@H]2O)=C1.[H]O[H]
Status: approved, chemically balanced.
Gene Ontology function: GO:0102164 2-heptyl-3-hydroxy-4(1H)-quinolone synthase activity
Cross-references: MetaCyc RXN-11849; KEGG R10467

Enzymes curated in Swiss-Prot (5 proteins, 4 organisms):
- Mycobacteroides abscessus (strain ATCC 19977 / DSM 44196 / CCUG 20993 / CIP 104536 / JCM 13569 / NCTC 13031 / TMC 1543 / L948) (Mycobacterium abscessus): aqdB, 2-heptyl-3-hydroxy-4(1H)-quinolone synthase (B1MFK1; physiological direction left-to-right; experimental; PMID:28303132)
- Pseudomonas aeruginosa (strain UCBPP-PA14): pqsH, 2-heptyl-3-hydroxy-4(1H)-quinolone synthase (Q02N79; experimental; PMID:20662781)
- Pseudomonas aeruginosa (strain ATCC 15692 / DSM 22644 / CIP 104116 / JCM 14847 / LMG 12228 / 1C / PRS 101 / PAO1): pqsH, 2-heptyl-3-hydroxy-4(1H)-quinolone synthase (Q9I0Q0)
- Rhodococcus erythropolis (Arthrobacter picolinophilus): aqdB1, Putative 2-heptyl-3-hydroxy-4(1H)-quinolone synthase AqdB1 (A0A0E4AFG7; physiological direction left-to-right; curator inference; PMID:26319870); aqdB2, Probable 2-heptyl-3-hydroxy-4(1H)-quinolone synthase AqdB2 (A0A0E4AFH6; physiological direction left-to-right; curator inference; PMID:26319870)

Literature: PMID:20662781, PMID:26319870
